Curated chemical-gene interactions, Comparative Toxicogenomics Database
Organism: organism not stated

Interactions in context:
- the compound binds to and results in decreased activity of TRPA1 protein (PMID 31944254)

Compound: A 967079 (MeSH C560402)
